Atp1b4 (MGI:MGI:1915071)
GO-CAM causal activity model. Organism: Mus musculus.

Other statements:
- Atp1b4 (located in nuclear envelope) [sequence orthology: GO_REF:0000008]
- Atp1b4 (located in nucleus (part of skeletal musculature; part of muscle cell)) [direct assay: PMID 14656723]